Sarcoplasmic reticulum Ca2+ ATPase as a therapeutic target for heart failure
Sarcoplasmic reticulum Ca2+ ATPase as a therapeutic target for heart failure. Larissa Lipskaia, et al. Expert Opin Biol Ther. ;10(1):29-41. PMC3001226, Figure 2

Schematic showing the positive control of cardiac function through classic β-adrenergic pathway and a negative control of cardiac function through the α-adrenergic pathway. In response to stress, binding of agonist to the βARs results in inotrope (increased contractility), chronotrope (increased heart rate) and lusiotrope (enhanced relaxation) effects. These effects are mediated by PKA phosphorylation of several targets, resulting in enhanced Ca2+ cycling. Negative control of heart function through αARs is mediated by PP1 dephosphorylation of several PKA targets. Abbreveations: αAR: α-adrenergic receptor; AC: Adenylyl cyclase; βAR: β-adrenergic receptor; βARK: β-adrenergic receptor kinase; CIRC: Calcium induced calcium release; Gαq: Gq protein α-subunit; Gαs: Stimulatory G-protein α-subunit; I-1: Inhibitor 1; Ica: L-type calcium current; LTCC: L-type calcium channel; P: Phosphorylation; PKA: Protein kinase A; PKC: Protein kinase C; PLN: Phospholamban; PLC: Phospholipase C; PP1: Serine/threonine phosphatase 1; RyR: Ryanodine receptor calcium channel; SERCA: Sarco/endoplasmic reticulum Ca2+ ATPase.
